Organism: Mus musculus

Ligands in cell-cell communication lists:
- Ccl22 (C-C motif chemokine 22): listed by Baccin 2020, CellChatDB v2, CellTalkDB, ConnectomeDB2025, LIANA mouse consensus, NicheNet v1, OmniPath ligrecextra, Skelly 2018; CCL signalling; secreted signaling; KEGG: mmu04060; inferred from the human pair; stimulation; Chemokine; secreted ligand; curators' verdict: not expressed; PMID 10508268, 10699158, 24218476, 9430724, 9743322, 9933589, 29637711, 22633458
- Ccl17 (C-C motif chemokine 17): listed by Baccin 2020, CellChatDB v2, CellTalkDB, ConnectomeDB2025, LIANA mouse consensus, NicheNet v1, Skelly 2018; CCL signalling; secreted signaling; KEGG: mmu04060; inferred from the human pair; Chemokine; secreted ligand; curators' verdict: not expressed; PMID 10508268, 10699158, 9169480, 9430724
- Ccl5 (C-C motif chemokine 5): listed by Baccin 2020, CellChatDB v2, CellTalkDB, ConnectomeDB2025, LIANA mouse consensus, NicheNet v1, Skelly 2018; CCL signalling; secreted signaling; KEGG: mmu04060; inferred from the human pair; Chemokine; secreted ligand; curators' verdict: not expressed; PMID 24218476, 12270118, 8573157
- Ccl12 (C-C motif chemokine 12): listed by Baccin 2020, CellTalkDB, LIANA mouse consensus, NicheNet v1, OmniPath ligrecextra; stimulation; Chemokine; secreted ligand; curators' verdict: not expressed; PMID 29858743, 16421945, 17160712
- Cxcl12 (Stromal cell-derived factor 1): listed by LIANA mouse consensus, NicheNet v1, OmniPath ligrecextra, Skelly 2018; predicted; stimulation; PMID 32196115
- Ccl2 (C-C motif chemokine 2): listed by CellTalkDB, ConnectomeDB2025, Skelly 2018; inferred from the human pair; PMID 28836736, 16421945
- Ccl3 (C-C motif chemokine 3): listed by Baccin 2020, NicheNet v1, OmniPath ligrecextra; predicted; stimulation; Chemokine; secreted ligand; curators' verdict: not expressed; PMID 8573157
- Cklf (Chemokine-like factor): listed by ConnectomeDB2025, LIANA mouse consensus; inferred from the human pair; PMID 16137713
- Adam11 (Disintegrin and metalloproteinase domain-containing protein 11): listed by OmniPath ligrecextra; stimulation
- Agt (Angiotensinogen): listed by NicheNet v1; predicted
- Anxa1 (Annexin A1): listed by NicheNet v1; predicted
- Apln (Apelin): listed by NicheNet v1; predicted
- App (Amyloid-beta precursor protein): listed by NicheNet v1; predicted
- C3 (Complement C3): listed by NicheNet v1; predicted
- Ccl19 (C-C motif chemokine 19): listed by NicheNet v1; predicted
- Ccl20 (C-C motif chemokine 20): listed by NicheNet v1; predicted
- Ccl21a (C-C motif chemokine 21a): listed by NicheNet v1; predicted
- Ccl25 (C-C motif chemokine 25): listed by NicheNet v1; predicted
- Ccl28 (C-C motif chemokine 28): listed by NicheNet v1; predicted
- Cort (Cortistatin): listed by NicheNet v1; predicted
- Cxcl1 (Growth-regulated alpha protein): listed by NicheNet v1; predicted
- Cxcl10 (C-X-C motif chemokine 10): listed by NicheNet v1; predicted
- Cxcl11 (C-X-C motif chemokine 11): listed by NicheNet v1; predicted
- Cxcl13 (C-X-C motif chemokine 13): listed by NicheNet v1; predicted
- Cxcl16 (C-X-C motif chemokine 16): listed by NicheNet v1; predicted
- Cxcl2 (C-X-C motif chemokine 2): listed by NicheNet v1; predicted
- Cxcl5 (C-X-C motif chemokine 5): listed by NicheNet v1; predicted
- Cxcl9 (C-X-C motif chemokine 9): listed by NicheNet v1; predicted
- F6R5P4: listed by OmniPath ligrecextra; stimulation; PMID 9430724, 10540332, 29637711, 9169480, 9169459, 22633458, 10498628, 10699158, 10488147
- Gal (Galanin peptides): listed by NicheNet v1; predicted
- Gm13306: listed by NicheNet v1; predicted
- Hc: listed by NicheNet v1; predicted
- Hebp1 (Heme-binding protein 1): listed by NicheNet v1; predicted
- Insl5 (Insulin-like peptide INSL5): listed by NicheNet v1; predicted
- Kng1 (Kininogen-1): listed by NicheNet v1; predicted
- Nms (Neuromedin-S): listed by NicheNet v1; predicted
- Nmu (Neuromedin-U): listed by NicheNet v1; predicted
- Npb (Neuropeptide B): listed by NicheNet v1; predicted
- Npw: listed by NicheNet v1; predicted
- Npy (Pro-neuropeptide Y): listed by NicheNet v1; predicted
- Pdyn (Proenkephalin-B): listed by NicheNet v1; predicted
- Penk (Proenkephalin-A): listed by NicheNet v1; predicted
- Pf4 (Platelet factor 4): listed by NicheNet v1; predicted
- Pmch (Pro-MCH): listed by NicheNet v1; predicted
- Pnoc (Prepronociceptin): listed by NicheNet v1; predicted
- Pomc (Pro-opiomelanocortin): listed by NicheNet v1; predicted
- Ppbp: listed by NicheNet v1; predicted
- Ppy (Pancreatic polypeptide prohormone): listed by NicheNet v1; predicted
- Pyy (Peptide YY): listed by NicheNet v1; predicted
- Rln3 (Relaxin-3): listed by NicheNet v1; predicted
- Saa1 (Serum amyloid A-1 protein): listed by NicheNet v1; predicted
- Sst (Somatostatin): listed by NicheNet v1; predicted

Receptor: Ccr4
Protein name: C-C chemokine receptor type 4